MK-0249
Type: synthetic organic

Targets:
H1 receptor [HRH1] (antagonist; pKi 5.0; human; PMID 26084539)
H2 receptor [HRH2] (antagonist; pKi 5.0; human; PMID 26084539)
H3 receptor [HRH3] (agonist, inverse agonist, selective; pKi 8.8; human; PMID 18598020)
H3 receptor [HRH3] (antagonist, selective; pKi 8.2; human; PMID 26084539)
H4 receptor [HRH4] (antagonist; pKi 5.0; human; PMID 26084539)